Text mining of the figure suggests these Homo sapiens genes: PCNA, ATM, ATR, CLSPN, CHEK2, TP73, EVL, MGA, MED1, PRKDC, TNFRSF10A, LIG4, SRRM2, CCNK, EZH2, ATRX, CDK2

Caption: Alteration in DNA repair mechanism in esophageal cells chronically treated with cigarette smoke condensate. Signaling network of DNA damage and repair pathway identified based on differentially expressed proteins and phosphoproteins in CSC treated cells.
Paper: Multi-Omics Analysis to Characterize Cigarette Smoke Induced Molecular Alterations in Esophageal Cells. Aafaque Ahmad Khan, et al. Front Oncol. 2020;10:1666. PMC7675040, F4
Pathway figure: Alteration in DNA repair mechanism in esophageal cells chronically treated with cigarette smoke condensate
